Transport systems of one family in the Transporter Classification Database (Putative transport proteins).

The FAM134B protein, RETREG1, of 497 aas and 4 TMSs in a 2 + 2 arrangment. It can serve as a reticulophagy receptor (Yang and Klionsky 2020).
Example: FAM134B of Homo sapiens
Protein: RETREG1 (Q9H6L5) - Reticulophagy regulator 1 - Homo sapiens (Human) - 4 TMS - Golgi apparatus / Multi-pass membrane protein
Structures: 7BRQ

Reticulophagy regulator 3, RR3, of 464 aas and 4 N-terminal TMSs
Example: RR3 of Exaiptasia pallida
Protein: XP_028519638.1 - reticulophagy regulator 3 - Exaiptasia pallida - 4 TMS

Uncharacterized protein of 376 aas and 4 N-terminal TMSs in a 2 + 2 TMS arrangement.
Example: UP of Asbolus verrucosus
Protein: RZC38043.1 - uncharacterized protein BDFB_006489 - Asbolus verrucosus - 4 TMS

Reticulophagy regulator 3 of327 aas and 4 N-terminal TMSs
Example: RR3 of Diachasma alloeum
Protein: XP_015122292 - XP_015122292.1 reticulophagy regulator 3 - Diachasma alloeum - 4 TMS

ADP-ribosylation factor-like protein 6-interacting protein 1 isoform X1 of 207 aas and 4 TMSs in a 2 + 2 TMS arrangement.
Example: ADP-ribosylation factor of Pomacea canaliculata
Protein: XP_025082921.1 - ADP-ribosylation factor-like protein 6-interacting protein 1 isoform X1 - Pomacea canaliculata - 4 TMS

Reticulophagy regulator 2 of 430 aas and 4 N-terminal TMSs in a 2 + 2 TMS arrangement.
Example: RR2 of Bagarius yarrelli
Protein: TTE66793.1 - Reticulophagy regulator 2 - Bagarius yarrelli - 2 TMS

Uncharacterized protein of 296 aas and 4 or 5 TMSs in a 2 + 2 or 3 TMS arrangement.
Example: UP of Opisthorchis felineus
Protein: TGZ58939.1 - hypothetical protein CRM22_009351 - Opisthorchis felineus - 5 TMS

The entry described above is The FAM134 Reticulon Protein (FAM134) Family (TC 9.B.362).